Curated chemical-gene interactions, Comparative Toxicogenomics Database
Organism: Setaria cervi

Interactions in context:
- the compound inhibits the reaction [Resveratrol results in increased activity of CASP3 protein] (PMID 26849945)
- the compound inhibits the reaction [Resveratrol results in increased cleavage of CASP8 protein] (PMID 26849945)
- the compound inhibits the reaction [Resveratrol results in increased activity of CAT protein] (PMID 26849945)
- the compound inhibits the reaction [Resveratrol results in increased expression of CED-3 mRNA] (PMID 26849945)
- the compound inhibits the reaction [Resveratrol results in increased expression of CED-3 protein] (PMID 26849945)
- the compound inhibits the reaction [Resveratrol results in increased expression of CED-4 mRNA] (PMID 26849945)
- the compound inhibits the reaction [Resveratrol results in increased expression of CED-4 protein] (PMID 26849945)
- the compound inhibits the reaction [Resveratrol results in decreased expression of CED-9 mRNA] (PMID 26849945)
- the compound inhibits the reaction [Resveratrol results in decreased expression of CED-9 protein] (PMID 26849945)
- the compound inhibits the reaction [Resveratrol results in increased expression of EGL-1 mRNA] (PMID 26849945)
- the compound inhibits the reaction [Resveratrol results in increased expression of EGL-1 protein] (PMID 26849945)
- the compound inhibits the reaction [Resveratrol results in decreased activity of GSR protein] (PMID 26849945)

Effects on cell and tissue processes:
- the compound inhibits the reaction [Resveratrol results in increased apoptotic process] (PMID 26849945)
- the compound inhibits the reaction [Resveratrol results in increased cell death] (PMID 26849945)
- the compound inhibits the reaction [Resveratrol results in decreased glutathione biosynthetic process] (PMID 26849945)
- the compound inhibits the reaction [Resveratrol results in increased glutathione peroxidase activity] (PMID 26849945)
- the compound inhibits the reaction [Resveratrol results in decreased glutathione transferase activity] (PMID 26849945)
- the compound inhibits the reaction [Resveratrol results in increased hydrogen peroxide biosynthetic process] (PMID 26849945)
- the compound inhibits the reaction [Resveratrol results in increased regulation of mitochondrial membrane potential] (PMID 26849945)
- the compound inhibits the reaction [Resveratrol results in increased superoxide anion generation] (PMID 26849945)
- the compound inhibits the reaction [Resveratrol results in increased superoxide dismutase activity] (PMID 26849945)

Compound: Acetylcysteine (MeSH D000111)
